Source: MetaCyc pathway diagram

Processes:
1. O2 + 2 1,2,3,4,6-pentagalloylglucose => 2 tellimagrandin II + 2 H2O
   catalysed by: pentagalloylglucose: O2 oxidoreductase (inhibited by 2-mercaptoethanol, hydrogen peroxide, N2, glutathione, azide)
2. 4 tellimagrandin II + O2 => 2 cornusiin E + 2 H2O
   catalysed by: tellimagrandin II: O2 oxidoreductase (inhibited by hydrogen peroxide, N2, hydroxylamine, deferoxamine mesylate, 2-mercaptoethanol, CTAB, glutathione, hydrogen cyanide)

Pathway name: cornusiin E biosynthesis

Identifier: PWY-5476
